rppH-ptsP
Escherichia coli K-12 MG1655, RegulonDB 14.5

Location: 2966188-2968977, reverse strand
Promoter sequences: the transcription start is the capital letter

Genes in order:
1. rppH (b2830): RNA pyrophosphohydrolase
2. ptsP (b2829): phosphoenolpyruvate-protein phosphotransferase PtsP

Transcription units:
- rppH, ptsP, from promoter rppHp, start -16 from rppH, sequence tgcagagagtggtttaccgtcttcctggagtatgaaacaatcattcgtatataaagctttAttttgaggtagtccggtgat. Weak evidence.
